Creatinine
Clarias batrachus, Comparative Toxicogenomics Database, MeSH D003404

Effects on cell and tissue processes:
- [Chlorpyrifos results in decreased creatinine metabolic process] which results in increased abundance of Creatinine, in Serum (PMID 27810534)
- [Monocrotophos results in decreased creatinine metabolic process] which results in increased abundance of Creatinine, in Serum (PMID 27810534)
